NRD1 snoRNA termination complex
Organism: Saccharomyces cerevisiae S288C
Complex Portal accession: CPX-1316
Also called: Nab3-Nrd1-Sen1 complex; NNS complex

ATP-dependent 5-prime->3-prime DNA/RNA helicase complex required for transcription termination at genes encoding snRNAs and snoRNAs30 and at cryptic unstable transcripts, which are an important class of transcription units that code for ncRNA. May also include some mRNAs as substrates. NRD1 and NAB3 recognize and bind to specific motifs on the nascent RNA (GUAA/G and UCUUG respectively) NRD1 additionally interacts with phosphoryated Ser-5 of the C-terminal domain of the largest subunit of RNAPII (CPX-2662). This positions SEN1 onto the nascent RNA in close proximity to RNAPII and the complex translocates along the RNA causing dismantling of the elongation complex (ternary complexes composed of the transcribing RNA polymerase, the DNA template and the nascent RNA) in a reaction that requires the action of the helicase domain of SEN1.

Properties: Two long NAB3 helices that wrap around the NRD1 three-helix bundle, clamping it into a single conformation

Gene Ontology: nucleus (GO:0005634); 5'-3' DNA/RNA helicase activity (GO:0033678); DNA-dependent ATPase activity (GO:0008094); RNA-dependent ATPase activity (GO:0008186); snoRNA 3'-end processing (GO:0031126); ATP binding (GO:0005524); Nrd1 complex (GO:0035649)

Components:
1. NAB3 (Nuclear polyadenylated RNA-binding protein 3, UniProt P38996)
2. NRD1 (Protein NRD1, UniProt P53617)
3. SEN1 (Helicase SEN1, UniProt Q00416)

EC: 3.6.4
PDB structures: 35022249, 6o3x, 6O3W, 6GC3, 6o3y, 7PRD
Evidence: biological system reconstruction evidence based on inference from background scientific knowledge used in manual assertion (ECO:0005547)
References: PMID 25650800, PMID 31104813, PMID 32107786